Reaction catalysed:
- aklanonate + S-adenosyl-L-methionine = methyl aklanonate + S-adenosyl-L-homocysteine
Rhea reactions: aklanonate + S-adenosyl-L-methionine = methyl aklanonate + S-adenosyl-L-homocysteine (RHEA:37875)
Pathways recorded on its proteins:
- Antibiotic biosynthesis; daunorubicin biosynthesis (2)
- Antibiotic biosynthesis; carminomycin biosynthesis (2)
- Antibiotic biosynthesis; rhodomycin biosynthesis (2)
- Antibiotic biosynthesis; aclacinomycin biosynthesis (2)

Swiss-Prot proteins (2 in 2 organisms):
- Streptomyces peucetius: dnrC (Q54818)
- Streptomyces sp. (strain C5): dauC (Q55214)

This is EC 2.1.1.288, aklanonic acid methyltransferase.
Class: Transferases (EC 2.-.-.-) > Transferring one-carbon groups (EC 2.1.-.-) > Methyltransferases (EC 2.1.1.-)
Comments:
- The enzyme from the Gram-positive bacterium Streptomyces sp. C5 is involved in the biosynthesis of the anthracycline daunorubicin.
